Organism: Homo sapiens
Source: CellChatDB complex, pathway

Members (7):
1. CD69, CLEC1B, CLEC2A, CLEC2B, CLEC2D, CLEC2L, KLRB1

Category: CLEC